A lipid-related gene of Mus musculus (LIPID MAPS Proteome Database).

GO function: sphingosine-1-phosphate phosphatase activity (IDA)
GO process: dephosphorylation (IDA); extrinsic apoptotic signaling pathway (IDA); intrinsic apoptotic signaling pathway (IDA); sphinganine-1-phosphate metabolic process (IDA); sphingolipid metabolic process (IDA); sphingosine metabolic process (IDA)
GO component: endoplasmic reticulum (IDA); membrane (IDA)
Domains: Phosphatidic acid phosphatase type 2/haloperoxidase

Together, these records describe Sgpp1, sphingosine-1-phosphate phosphatase 1 (Mus musculus).